Biosynthetic pathway of itaconic acid in Aspergillus terreus [  ,  –  ]
Improving itaconic acid production through genetic engineering of an industrial Aspergillus terreus strain. Xuenian Huang, et al. Microb Cell Fact. 2014;13:119. PMC4251695, F1

Biosynthetic pathway of itaconic acid in Aspergillus terreus [ , – ] . The enzymes which were investigated in this study are shown in the figure. Abbreviations: PFK:6-phosphofructo-1-kinase; GPD: glyceraldehydes-3-phosphate dehydrogenase; ACO: aconitase; CS: citrate synthase; MTT: mitochondrial tricarboxylic transporter; CAD: cis-aconitate decarboxylase; MFS: major facilitator superfamily.
